# Chlorpromazine H1-Antihistamine Blood Vessel Constriction Action Pathway (SMP0175059, PW176746)

Organism: Homo sapiens
Category: Metabolite Pathway / Drug Action

## Description
Chlorpromazine is an H1-antihistamine. H1-antihistamines interfere with the agonist action of histamine at the H1 receptor and are administered to attenuate inflammatory process in order to treat conditions such as allergic rhinitis, allergic conjunctivitis, and urticaria. H1-antihistamines act on H1 receptors in T-cells to inhibit the immune response, in blood vessels to constrict dilated blood vessels, and in smooth muscles of lungs and intestines to relax those muscles. Allergies causes blood vessel dilation which causes swelling (edema) and fluid leakage. Chlorpromazine inhibits the H1 histamine receptor on blood vessel endothelial cells. This normally activates the Gq signalling cascade which activates phospholipase C which catalyzes the production of Inositol 1,4,5-trisphosphate (IP3) and Diacylglycerol (DAG). Because of the inhibition, IP3 doesn't activate the release of calcium from the sarcoplasmic reticulum, and DAG doesn't activate the release of calcium into the cytosol of the endothelial cell. This causes a low concentration of calcium in the cytosol, and it, therefore, cannot bind to calmodulin. Calcium bound calmodulin is required for the activation of the calmodulin-binding domain of nitric oxide synthase. The inhibition of nitric oxide synthesis prevents the activation of myosin light chain phosphatase. This causes an accumulation of myosin light chain-phosphate which causes the muscle to contract and the blood vessel to constrict, decreasing the swelling and fluid leakage from the blood vessels caused by allergens.

## Proteins
Protein kinase C alpha type (PRKCA, P17252); Histamine H1 receptor (HRH1, P35367); Nitric oxide synthase, endothelial (NOS3, P29474); Voltage-dependent P/Q-type calcium channel subunit alpha-1A (CACNA1A, O00555); Voltage-dependent L-type calcium channel subunit beta-1 (CACNB1, Q02641); Voltage-dependent calcium channel subunit alpha-2/delta-2 (CACNA2D2, Q9NY47); Inositol 1,4,5-trisphosphate receptor type 1 (ITPR1, Q14643); Myosin light chain 3 (MYL3, P08590); Calmodulin-1 (CALM1, P0DP23); Myosin light chain kinase, smooth muscle (MYLK, Q15746); Phospholipase; Calmodulin

## Genes in the diagram
GNAQ, PLCB1, PPP1CB

## Compounds and other labels in the diagram
Activation; Calcium; Chlorpromazine; Citrulline; diacylglycerol; FAD; Flavin Mononucleotide; Histamine; Hydrogen Ion; Inhibition; Inositol 1,4,5-trisphosphate; L-Arginine; Magnesium; Manganese; NADP; NADPH; Nitric oxide; Oxygen; Phosphatidylinositol 4,5-bisphosphate; Protein; Tetrahydrobiopterin; Water

## References
PMID 22035879, PMID 7913608, PMID 2174351, PMID 26499181, PMID 11752352, PMID 2890562, PMID 6701456, PMID 6387510, PMID 1678430, PMID 4074605, PMID 6449094, PMID 29126136, PMID 6385987, PMID 7925473, PMID 12508121, PMID 3417683, PMID 3357795